PR:000007102
Mus musculus, iPTMnet

Note: the organism is that of the substrates

Substrates (acetylation sites) (1):
- Dusp1 (dual specificity phosphatase 1): K57 (PRO); PMID 18504304
